Organism: Homo sapiens

Components:
EIF4E2 (Eukaryotic translation initiation factor 4E type 2, UniProt O60573)
GIGYF2 (GRB10-interacting GYF protein 2, UniProt Q6Y7W6)
ZNF598 (E3 ubiquitin-protein ligase ZNF598, UniProt Q86UK7)

Evidence: biological system reconstruction evidence based on inference from background scientific knowledge used in manual assertion (ECO:0005547)
References: PMID 28698298, PMID 33053355

Complex: 4EHP-GIGYF2 co-translational mRNA decay complex, ZNF598 variant
Complex Portal accession: CPX-2332

Triggers the co-translational decay of damaged or improperly processed mRNAs and induce decay of mRNAs with disturbed elongation. The E3 ubiquitin ligase ZNF598 acts to recruit 4EHP-GIGYF2 to bind the the mRNA molecules.

Gene Ontology: mRNA binding (GO:0003729); pre-mRNA catabolic process (GO:1990261)